Organism: Homo sapiens
Source: CollecTRI2
Regulator class: candidate transcription cofactor
Content: signed links from curated resources and from text mining of abstracts (ExTRI2); counts in brackets are statements of an increase or a decrease

Repressed targets (2):
- LIF (LIF interleukin 6 family cytokine): ExTRI2 (0 up, 2 down); PMID 23963683
- SP7 (Sp7 transcription factor): ExTRI2; PMID 16870489

Regulator: PKIG (cAMP-dependent protein kinase inhibitor gamma)
